UBX domain-containing protein 4 (gene UBXN4, UniProt Q92575, HMDBP08092, locus 2q21.3); also called Erasin, UBX domain-containing protein 2

Organism: Homo sapiens
Location: Peripheral membrane protein; Endoplasmic reticulum membrane; Nucleus envelope
General function: Involved in protein binding
Specific function: Involved in endoplasmic reticulum-associated protein degradation (ERAD)
Domains: UBX (PF00789)

Associated metabolites:
Calcium

References:
PMID 14702039, PMID 15815621, PMID 15489334, PMID 17525332, PMID 17974005, PMID 9039502, PMID 16968747